Ligand: Ccl24
Organism: Mus musculus
Protein name: C-C motif chemokine 24

Receptors in cell-cell communication lists:
- Ccr3 (Probable C-C chemokine receptor type 3): listed by Baccin 2020, Cain 2020, CellChatDB v2, CellTalkDB, ConnectomeDB2025, Ding 2016, LIANA mouse consensus, NicheNet v1, OmniPath ligrecextra, Skelly 2018, Yuzwa 2016; CCL signalling; secreted signaling; KEGG: mmu04060; inferred from the human pair; stimulation; Chemokine; secreted ligand; curators' verdict: not expressed; PMID 9365122, 12218106, 15207250, 16339911, 10488147, 22633458, 16102831, 10699158, 10733106
- Ccr2 (C-C chemokine receptor type 2): listed by Baccin 2020, Cain 2020, CellTalkDB, ConnectomeDB2025, Ding 2016, LIANA mouse consensus, NicheNet v1, OmniPath ligrecextra; inferred from the human pair; inhibition; Chemokine; secreted ligand; curators' verdict: not expressed; PMID 9365122, 15207250
- Ackr2 (Atypical chemokine receptor 2): listed by CellChatDB v2, CellTalkDB, LIANA mouse consensus; CCL signalling; secreted signaling; PMID 26740381, 10699158